A KEGG ortholog group

[Functional classification]
  KEGG Orthology (KO) > Not Included in Pathway or Brite > Poorly characterized > Function unknown

This ortholog is uncharacterized protein.
KEGG ortholog K09738

[Cross-references]
  COG: COG2090
